MNXR171228: reaction in the MetaNetX namespace

Reaction: (E)-4-hydroxynon-2-enal + O2 + H2O = H(+) + H2O2 + (E)-4-hydroxynon-2-enoate
Mass and charge balanced.
Compounds:
- (E)-4-hydroxynon-2-enal (MNXM1371961; chebi:58968), C9H16O2, charge 0, SMILES CCCCCC(O)/C=C/C=O
- O2 (MNXM735438; chebi:15379), O2, charge 0, SMILES O=O
- H2O (WATER; mnx:WATER), H2O, charge 0, SMILES [H]O[H]
- H(+) (MNXM1; mnx:PROTON), H, charge 1, SMILES [H+]
- H2O2 (MNXM732620; chebi:16240), H2O2, charge 0, SMILES [H]OO[H]
- (E)-4-hydroxynon-2-enoate (MNXM746911; chebi:142920), C9H15O3, charge -1, SMILES CCCCCC(O)/C=C/C(=O)[O-]

The same reaction in each source database:
- Rhea 58988: (E)-4-hydroxynon-2-enal + O2 + H2O = (E)-4-hydroxynon-2-enoate + H2O2 + H(+)
